NSMCE2 mutation
KEGG variant 286053v1, Homo sapiens
Type: Loss of function
Gene: NSMCE2  NSE2 SUMO ligase component of SMC5/6 complex

Variations
mutations; OmimVar: 617246

Networks
Double-strand break repair (nt06506)

Diseases
Seckel syndrome (H00992)

References
Payne F et al. Hypomorphism in human NSMCE2 linked to primordial dwarfism and insulin resistance. J Clin Invest 124:4028-38 (2014) doi:10.1172/JCI73264
